Relations of Homo sapiens MAGEE1 in Comparative Toxicogenomics Database, through Pathway Commons
Gene-to-gene relations here were derived automatically, often by joining two papers through a shared chemical. They need not mean that one gene acts on the other.

MAGEE1 has its expression controlled by TGFB1 [PMID 30165855].
MAGEE1 is affected by 17beta-estradiol [PMID 30165855]; 2,2',4,4',5,5'-hexachlorobiphenyl [PMID 23146750]; 2,2',4,4'-Tetrabromodiphenyl ether [PMID 23146750]; 2-palmitoylglycerol [PMID 37199045]; 3,3',4,4',5-pentachlorobiphenyl [PMID 23146750]; CGP 52608 [PMID 28238834]; Copper [PMID 20971185]; N(alpha)-methyl-L-tryptophan [PMID 31054353]; acrylamide [PMID 32763439]; avobenzone [PMID 31016361]; benzo[a]pyrene [PMID 27901495]; bisphenol A [PMID 23146750, 30816183, 32528016]; cisplatin [PMID 27392435]; cyclosporin A [PMID 25562108]; doxorubicin [PMID 29803840]; ivermectin [PMID 32959892]; lead(0) [PMID 28903495]; leflunomide [PMID 28988120]; perfluorooctanoic acid [PMID 23146750]; potassium chromate [PMID 22714537]; sodium arsenite [PMID 28595984, 34032870]; sunitinib [PMID 31533062]; trichostatin A [PMID 24935251]; urethane [PMID 28818685]; valproic acid [PMID 15799026, 19136453, 21427059, 29154799].
MAGEE1 is in a complex with RORA.